Relations of Homo sapiens SMIM27 in Comparative Toxicogenomics Database, through Pathway Commons

SMIM27 is affected by Lactic Acid [PMID 30851411]; acrylamide [PMID 32763439]; carbamazepine [PMID 25979313]; cisplatin [PMID 27392435]; dicrotophos [PMID 28302478]; doxorubicin [PMID 29803840]; gold molecular entity [PMID 34973136]; methylmercury chloride [PMID 28001369].